MNXR137657: Fe (III) Reductase (methylmenaquinone 7: 2H per 2 e-)

Reaction: 2 Fe(2+) [side 1] + methylmenaquinone 7 [side 2] = 2 Fe(3+) [side 1] + methymenaquinol 7 [side 2]
Not balanced or not checked. Transport between compartments.
Compounds:
- Fe(2+) (MNXM1370983; chebi:29033), Fe, charge 2, SMILES [Fe+2]
- methylmenaquinone 7 (MNXM1755; seedM:cpd17027)
- Fe(3+) (MNXM1370984; chebi:29034), Fe, charge 3, SMILES [Fe+3]
- methymenaquinol 7 (MNXM1843; seedM:cpd17026)

The same reaction in each source database:
- ModelSEED rxn13703 (Fe (III) Reductase (methylmenaquinone 7: 2H per 2 e-); FER4): 2 Fe+3 [inside] + methymenaquinol 7 [outside] = 2 H+ [inside] + 2 Fe+2 [inside] + methylmenaquinone 7 [outside]
